Organism: Homo sapiens
Category: Metabolite Pathway / Metabolic

## Summary
N-Acetyl-L-methionine or N-Acetylmethionine, belongs to the class of organic compounds known as N-acyl-alpha amino acids. N-acyl-alpha amino acids are compounds containing an alpha amino acid which bears an acyl group at its terminal nitrogen atom. N-Acetylmethionine can also be classified as an alpha amino acid or a derivatized alpha amino acid. Technically, N-Acetylmethionine is a biologically available N-terminal capped form of the proteinogenic alpha amino acid L-methionine. N-acetyl amino acids can be produced either via direct synthesis of specific N-acetyltransferases or via the proteolytic degradation of N-acetylated proteins by specific hydrolases. N-terminal acetylation of proteins is a widespread and highly conserved process in eukaryotes that is involved in protection and stability of proteins. About 85% of all human proteins and 68% of all yeast proteins are acetylated at their N-terminus. The majority of eukaryotic N-terminal-acetylation reactions occur through N-acetyltransferase enzymes or NAT. he substrate specificities of different NAT enzymes are mainly determined by the identities of the first two N-terminal residues of the target protein. The human NatA complex co-translationally acetylates N-termini that bear a small amino acid (A, S, T, C, and occasionally V and G). NatA also exists in a monomeric state and can post-translationally acetylate acidic N-termini residues (D-, E-). NatB and NatC acetylate N-terminal methionine with further specificity determined by the identity of the second amino acid. N-acetylated amino acids, such as N-acetylmethionine can be released by an N-acylpeptide hydrolase from peptides generated by proteolytic degradation. In addition to the NAT enzymes and protein-based acetylation, N-acetylation of free methionine can also occur. In particular, N-Acetylmethionine can be biosynthesized from L-methionine and acetyl-CoA by the enzyme methionine N-acetyltransferase. Many N-acetylamino acids, including N-acetylmethionine are classified as uremic toxins if present in high abundance in the serum or plasma. Uremic toxins are a diverse group of endogenously produced molecules that, if not properly cleared or eliminated by the kidneys, can cause kidney damage, cardiovascular disease and neurological deficits.

## Genes in the diagram
NAA20

## Compounds and other labels in the diagram
Acetyl-CoA; Coenzyme A; L-Methionine; N-Acetyl-L-methionine; Protein

## References
PMID 26317986, PMID 34986597, PMID 845673, PMID 16465618, PMID 18287557, PMID 11230166, PMID 14702039

Pathway: Metabolism and Physiological Effects of N-Acetylmethionine (SMP0126707, PW128311)